Kinetic measurements of one enzymatic reaction
Homo sapiens: carbonyl reductase (NADPH) (EC 1.1.1.184), CBR3 (O75828). Source: Carbonyl reductase from human testis: purification and comparison with carbonyl reductase from human brain and rat testis (PMID 1540623).
  forward direction; tissue testis; rate law Michaelis-Menten; 30 °C; Km(5alpha-Androstane-3,17-dione) 0.00015 M, concentration(NADPH) 0.0001 M
  forward direction; tissue brain; rate law Michaelis-Menten; 30 °C; concentration(NADPH) 0.0001 M, Km(5alpha-Androstane-3,17-dione) 8e-05 M

Reaction: H+ + NADPH + 5alpha-Androstane-3,17-dione <-> NADP+ + 5alpha-Androstan-3alpha-ol-17-one (SABIO-RK)